Receptor: Siglec10
Organism: Mus musculus

Ligands in cell-cell communication lists:
1. Cd24 (Signal transducer CD24): listed by OmniPath ligrecextra; PMID 31367043, 19264983